Text mining of the figure suggests these Homo sapiens genes: IGF1, IGF2, SMAD1, SMAD2, SMAD3, IRS1, SMAD4, SMAD5, HEY, COL9A1, COMP, SOX9, CTNNB1, RHOA, RAC1, ROR2

Caption: SOX-9 is a key regulatory factor in chondrocyte differentiation, influenced by multiple signaling pathways. TGF-β, BMP, FGF, IGF, HIF-1α, and Wnt pathways promote SOX9 expression through positive regulation, which in turn induces the expression of chondrocyte-specific ECM genes such as COL2A1, COL9A1, COMP, and Aggrecan (ACAN). In contrast, the Notch pathway and retinoic acid negatively regulate and decrease SOX9 expression (Created in https://BioRender.com)
Paper: Innovative tissue engineering strategies for auricular regeneration in microtia: Current advances and future perspectives. Yu Guo, et al. Regen Ther. 2025 Dec;30(NA). PMC12717667, F4
Pathway figure: SOX-9 is a key regulatory factor in chondrocyte differentiation, influenced by multiple signaling pathways
